# NOS3-CAV1 complex

Organism: Homo sapiens
Source: CORUM
Purification: anti bait coimmunoprecipitation
Reference: PMID 11425855

Subunits (2):
- CAV1 (caveolin 1): Caveolin-1
- NOS3 (nitric oxide synthase 3): Nitric oxide synthase 3

Synonyms: eNOS-CAV1 complex
Functions: regulation of nitrogen utilization; nitric oxide mediated signal transduction
